Organism: Homo sapiens

Receptors in cell-cell communication lists:
1. AMH (Anti-Muellerian hormone): listed by HPMR (via LIANA); most lists have ligand and receptor the other way round

Ligand: AMHR2
Protein name: Anti-Muellerian hormone type-2 receptor